Relations between molecules in a Homo sapiens pathway from INOH.
These relations were computed from reaction records, so a cited paper may support only one of the underlying steps. Where INOH names a whole class, such as kinases, every member is listed, tested or not.

- (S)-2,3-epoxysqualene is consumed under control of LSS [PMID 5918048, 8593458, 14766201, 17925399, 17925400, 18830876 and 1 more].
- lanosterol is consumed under control of LSS.
- (S)-2,3-epoxysqualene is used to produce lanosterol [PMID 5918048, 8593458, 14766201, 17925399, 17925400, 18830876 and 1 more].
- lanosterol is used to produce (S)-2,3-epoxysqualene.
- LSS controls production of (S)-2,3-epoxysqualene; lanosterol [PMID 5918048, 8593458, 14766201, 17925399, 17925400, 18830876 and 1 more].

Genes (1): LSS
Small molecules (2): (S)-2,3-epoxysqualene; lanosterol

Pathway: (S)-2,3-Epoxy-squalene = Lanosterol ( Steroids metabolism )